MIBiG BGC0001502: amonabactin P 750

Organism: Aeromonas hydrophila subsp. hydrophila ATCC 7966 (NCBI taxon 380703)
Biosynthetic class: NRPS, Type I
Locus: CP000462.1, positions 2741866-2757479
Annotation: completeness unknown, quality questionable.

Compounds
amonabactin P 750: C37H46N6O11, 750.3225 Da; SMILES N[C@@H](CCCCNC(=O)CNC(=O)C1=CC=CC(O)=C1O)C(=O)N[C@@H](CCCCNC(=O)C1=CC=CC(O)=C1O)C(=O)N[C@@H](CC1=CC=CC=C1)C(O)=O; database ids npatlas:NPA013817

Genes, in cluster order
AHA_2473 (ABK36691.1; 516 aa, - strand): dimodular nonribosomal peptide synthetase. predicted role: biosynthetic, additional; domain order AMP-binding
AHA_2474 (ABK36076.1; 2064 aa, - strand): nonribosomal peptide synthetase. predicted role: biosynthetic; domain order Condensation_LCL - AMP-binding - PCP - Epimerization - TIGR01720 - Condensation_DCL - PP-binding
AHA_2475 (ABK36600.1; 249 aa, - strand): 2,3-dihydro-2,3-dihydroxybenzoate dehydrogenase. predicted role: biosynthetic; domain order PKS_KR; EC 1.3.1.28
AHA_2476 (ABK39646.1; 1033 aa, - strand): nonribosomal peptide synthetase. predicted role: biosynthetic; domain order Condensation_Starter - AMP-binding - PCP
AHA_2477 (ABK39064.1; 307 aa, - strand): isochorismatase. predicted role: biosynthetic, additional; domain order PP-binding; EC 3.3.2.1
AHA_2478 (ABK38474.1; 553 aa, - strand): 2,3-dihydroxybenzoate-AMP ligase. predicted role: biosynthetic, additional; domain order AMP-binding; EC 2.7.7.58
AHA_2479 (ABK37486.1; 397 aa, - strand): isochorismate synthases. predicted role: biosynthetic; domains EntC; EC 5.4.4.2

Assembly line
Modules named Unk have no recorded position, so they may be out of order or listed twice.
Module Unk01 on AHA_2473 (NRPS type1): adenylation selecting glycine [Structure-based inference; Sequence-based prediction]
Module Unk02 on AHA_2474 (NRPS type1): adenylation selecting phenylalanine, tryptophan [Structure-based inference; Sequence-based prediction]
Module Unk03 on AHA_2476 (NRPS type1): adenylation selecting lysine [Structure-based inference; Sequence-based prediction]
Module Unk04 on AHA_2478 (NRPS type1): adenylation selecting 2,3-dihydroxybenzoic acid [Structure-based inference; Sequence-based prediction]

References: PMID 27531515